Malonyl-CoA biosynthesis in Nicotiana sylvestris (Wood tobacco) (South American tobacco)

Class: Lipid metabolism

Sub-pathway: malonyl-CoA from acetyl-CoA
Step 1 of 1: Acetyl-coenzyme A carboxylase carboxyl transferase subunit beta, chloroplastic, gene accD, UniProt Q3C1J3, EC 2.1.3.15
  N(6)-carboxybiotinyl-L-lysyl-[protein] + acetyl-CoA = N(6)-biotinyl-L-lysyl-[protein] + malonyl-CoA [RHEA:54728]
  Cofactors: Zn(2+)
  Location: Plastid, chloroplast stroma
  Function: Component of the acetyl coenzyme A carboxylase (ACC) complex. Biotin carboxylase (BC) catalyzes the carboxylation of biotin on its carrier protein (BCCP) and then the CO(2) group is transferred by the transcarboxylase to acetyl-CoA to form malonyl-CoA.
  Evidence for the pathway: by sequence model
